Morc3 (MGI:MGI:2136841)
GO-CAM causal activity model. Organism: Mus musculus.

Annotated activities:
- Morc3 acts causally upstream of or within peptidyl-serine phosphorylation [PMID 17332504]
- Morc3 acts causally upstream of or within protein stabilization [PMID 17332504]
- Morc3 acts causally upstream of or within maintenance of protein location in nucleus [PMID 17332504]
- Morc3 acts causally upstream of or within post-embryonic development [PMID 17332504]
- Morc3 acts causally upstream of or within protein phosphorylation [PMID 17332504]
- Morc3 acts causally upstream of or within positive regulation of cellular senescence [PMID 17332504]
- Morc3 acts causally upstream of or within negative regulation of fibroblast proliferation [PMID 17332504]
Other statements:
- Morc3 (located in PML body (part of fibroblast)) [PMID 17332504]
- Morc3 (located in PML body) [PMID 17332504]
- Morc3 (located in nucleoplasm (part of fibroblast)) [PMID 17332504]
- Morc3 (located in nucleus (part of fibroblast)) [PMID 17332504]